MNXR172524: xyloglucan-specific endo-beta-1,4-glucanase

Reaction: XXXG + 2-chloro-4-nitrophenol = XXXG-beta-CNP + H2O
Not balanced or not checked.
EC numbers: 3.2.1.151 (xyloglucan-specific endo-beta-1,4-glucanase)

The same reaction in each source database:
- SABIO-RK 14690: H2O + XXXG-beta-CNP = 2-Chloro-4-nitrophenol + XXXG
